Reaction: S-adenosyl-L-homocysteine + H(+) + 3,3',4',5,7-pentahydroxy-8-methoxyflavone = S-adenosyl-L-methionine + 3,3',4',5,7,8-hexahydroxyflavone
Mass and charge balanced.
Compounds:
- S-adenosyl-L-homocysteine (MNXM1102167; chebi:57856), C14H20N6O5S, charge 0, SMILES NC1=NC=NC2=C1N=CN2[C@@H]1O[C@H](CSCC[C@H]([NH3+])C(=O)[O-])[C@@H](O)[C@H]1O
- H(+) (MNXM1; mnx:PROTON), H, charge 1, SMILES [H+]
- 3,3',4',5,7-pentahydroxy-8-methoxyflavone (MNXM4311; chebi:58544), C16H11O8, charge -1, SMILES COC1=C(O)C=C(O)C2=C1OC(C1=CC(O)=C(O)C=C1)=C([O-])C2=O
- S-adenosyl-L-methionine (MNXM1363767; chebi:59789), C15H23N6O5S, charge 1, SMILES C[S+](CC[C@H]([NH3+])C(=O)[O-])C[C@H]1O[C@@H](N2C=NC3=C2N=CN=C3N)[C@H](O)[C@@H]1O
- 3,3',4',5,7,8-hexahydroxyflavone (MNXM4004; chebi:77862), C15H9O8, charge -1, SMILES O=C1C(O)=C(C2=CC(O)=C(O)C=C2)OC2=C(O)C([O-])=CC(O)=C12

The same reaction in each source database:
- KEGG: S-Adenosyl-L-methionine + Gossypetin <=> S-Adenosyl-L-homocysteine + Corniculatusin
- MetaCyc: S-adenosyl-L-methionine + gossypetin => H+ + S-adenosyl-L-homocysteine + 3,3',4',5,7-pentahydroxy-8-methoxyflavone
- Rhea: 3,3',4',5,7,8-hexahydroxyflavone + S-adenosyl-L-methionine = 3,3',4',5,7-pentahydroxy-8-methoxyflavone + S-adenosyl-L-homocysteine + H(+)
- ModelSEED: S-Adenosyl-L-methionine + 3,3',4',5,7,8-Hexahydroxyflavone = S-Adenosyl-homocysteine + H+ + 3,3',4',5,7-Pentahydroxy-8-methoxyflavone

Names: S-adenosyl-L-methionine:3,3',4',5,7,8-hexahydroxyflavone 8-O-methyltransferase; S-Adenosyl-L-methionine:3,3',4',5,7,8-hexahydroxyflavone 8-O-methyltransferase; 8-O-methyltransferase; 8-hydroxyquercetin 8-O-methyltransferase; 8-hydroxyquercitin 8-O-methyltransferase [mis-spelt]; R04398; S-Adenosyl-L-methionine:3,3',4',5,7,8-hexahydroxyflavone; S-adenosyl-L-methionine:3,5,7,8,3',4'-hexahydroxyflavone 8-O-methyltransferase; flavonol 8-O-methyltransferase; flavonol 8-methyltransferase
EC numbers: 2.1.1.88 (8-hydroxyquercetin 8-O-methyltransferase)
Source identifiers: KEGG R04398, MetaCyc 2.1.1.88-RXN, Rhea 16593, ModelSEED rxn03049
MetaNetX MNXR108867
